LINC01492 (Homo sapiens): relations recorded in Comparative Toxicogenomics Database

LINC01492 is affected by aflatoxin B1 [PMID 30157460].